Relations of Homo sapiens RFXANK in Comparative Toxicogenomics Database, through Pathway Commons

RFXANK is affected by (-)-epigallocatechin 3-gallate [PMID 22079256]; 17beta-estradiol [PMID 23019147]; Aroclor 1254 [PMID 16934159]; Lactic Acid [PMID 30851411]; acrylamide [PMID 32763439]; cobalt dichloride [PMID 19320972]; copper(II) sulfate [PMID 19549813]; cyclosporin A [PMID 20106945]; diuron [PMID 35967413]; doxorubicin [PMID 29803840]; isobutanol [PMID 29432896]; methylmercury chloride [PMID 28001369]; potassium chromate [PMID 22079256]; sarin [PMID 19522546]; sunitinib [PMID 31533062]; temozolomide [PMID 31758290]; tert-butyl hydroperoxide [PMID 15336504]; valproic acid [PMID 29154799].